Pathway figure: De novo biosynthetic pathway of purine nucleotides in plants
Paper: Purine and Pyrimidine Nucleotide Synthesis and Metabolism. Barbara A. Moffatt, et al. Arabidopsis Book. 2002;1:e0018. PMC3243375, F1

Caption: De novo biosynthetic pathway of purine nucleotides in plants. Enzymes shown are: amido phosphoribosyltransferase, (2) GAR synthetase, (3) GAR formyl transferase, (4) FGAM synthetase, (5) AIR synthetase, (6) AIR carboxylase, (7) SAICAR synthetase, (8) adenylosuccinate lyase, (9) AICAR formyl transferase, (10) IMP cyclohydrolase, (11) SAMP synthetase, (12) adenylosuccinase, (13) IMP dehydrogenase, (14) GMP synthetase.
